IL10RA (interleukin 10 receptor subunit alpha)
Homo sapiens, PhosphoSitePlus regulatory sites

Protein type: Membrane protein, integral; Receptor, cytokine
UniProt: Q13651

Modified sites with a known effect (2):
- Y446 phosphorylation: AAVAFQGyLRQTRCA | function: molecular association, regulation | protein binding: CSRP1 (induced) | PMID 12802285
- Y496 phosphorylation: PPALAKGyLKQDPLE | function: molecular association, regulation | protein binding: Src (disrupted); CSRP1 (induced); STAT3 (disrupted) | PMID 12802285; 26956044
